L-asparagine biosynthesis in Bacillus cytotoxicus (strain DSM 22905 / CIP 110041 / 391-98 / NVH 391-98)

Class: Amino-acid biosynthesis

Sub-pathway: L-asparagine from L-aspartate (ammonia route)
Step 1 of 1: Aspartate--ammonia ligase, gene asnA (Bcer98_1427), UniProt A7GNN8, EC 6.3.1.1
  L-aspartate + NH4(+) + ATP = L-asparagine + AMP + diphosphate + H(+) [RHEA:11372]
  Location: Cytoplasm
  Evidence for the pathway: by sequence model
